Module: Anoxygenic photosystem I
KEGG module M00598
Class: Pathway modules > Energy metabolism > Photosynthesis

Required orthologs, block by block
Step 1: complex of photosystem P840 reaction center large subunit (pscA, K08940) + photosystem P840 reaction center iron-sulfur protein (pscB, K08941) + photosystem P840 reaction center cytochrome c551 (pscC, K08942) + photosystem P840 reaction center protein PscD (pscD, K08943)

Logical definition
K08940+K08941+K08942+K08943

Organisms with the complete set
* 15 genomes: Bacteria 15
* Including Chlorobaculum tepidum, Chlorobaculum parvum, Chlorobium chlorochromatii, Chlorobium phaeobacteroides DSM 266, Chlorobium phaeobacteroides BS1, Chlorobium limicola

Comment
* Organism group: green sulfur bacteria
